MNXR168154: 1-acyl-sn-glycerol-3-phosphate acyltransferase

Reaction: a fatty acyl-[ACP] (MNXM1090837) + a 1-acyl-sn-glycero-3-phosphate (MNXM728506) = holo-[ACP] (MNXM1091285) + a 1,2-diacyl-sn-glycero-3-phosphate (MNXM1364417)
Not balanced or not checked.
Compounds:
- a fatty acyl-[ACP] (MNXM1090837; rheaG:14125)
- a 1-acyl-sn-glycero-3-phosphate (MNXM728506; chebi:57970), C4H6O7P*, charge -2, SMILES [*]C(=O)OC[C@@H](O)COP(=O)([O-])[O-]
- holo-[ACP] (MNXM1091285; rheaG:9685)
- a 1,2-diacyl-sn-glycero-3-phosphate (MNXM1364417; chebi:58608), C5H5O8P*2, charge -2, SMILES [*]C(=O)OC[C@H](COP(=O)([O-])[O-])OC([*])=O
EC numbers: 2.3.1.n4 (1-acyl-sn-glycerol-3-phosphate acyltransferase)

The same reaction in each source database:
- Rhea 42296: a fatty acyl-[ACP] + a 1-acyl-sn-glycero-3-phosphate = a 1,2-diacyl-sn-glycero-3-phosphate + holo-[ACP]
